oxybutynin
Rattus norvegicus, Comparative Toxicogenomics Database, MeSH C005419

Oxybutynin results in decreased expression of mRNA:
- Jun (PMID 10458442)

Effects on cell and tissue processes:
- oxybutynin results in decreased cell population proliferation, in Urinary Bladder, Myocytes, Smooth Muscle, Cells, Cultured (PMID 10458442)
